Candidate Homo sapiens genes, from OCR of the figure and alias matching: MIR126, MIR802, MFN2

Caption: Major protein cascade and miRNAs in insulin signaling pathway. Red arrow—activation; T arrow—direct inhibition (blue); indirect inhibition (black). Abbreviations: INSR—insulin receptor; IRS—insulin receptor substrate; PI3K—phosphoinositide 3-kinase; SIRT1—sirtuin 1; PTEN—phosphatase and tensin homolog; PIP3—phosphatidylinositol 3,4,5-triphosphate; MFN2—mitofusin 2; AKT—AKT serine/threonine kinase; ORP8—oxysterol binding protein like 8; HNF1β—hepatocyte nuclear factor 1-β; GLUT4—glucose transporter 4.
Paper: Regulatory Roles of MicroRNAs in Diabetes. Juan Feng, et al. Int J Mol Sci. 2016 Oct;17(10):1729. PMC5085760, F1
Pathway figure: Major protein cascade and miRNAs in insulin signaling pathway
